Relations of Homo sapiens PKD2L1 in Comparative Toxicogenomics Database, through Pathway Commons
This database curates links between chemicals and genes. Its gene-to-gene pairs are inferred by rule, often only because both genes are linked to the same chemical, so the cited papers may not show a direct effect.

PKD2L1 has its expression controlled by ESR2 [PMID 20404318]; INS [PMID 28628672].
PKD2L1 is affected by (+)-catechin [PMID 24763279]; 17beta-estradiol [PMID 20404318, 20823114]; 2,3,7,8-tetrachlorodibenzodioxine [PMID 21296121]; 3-isobutyl-1-methyl-7H-xanthine [PMID 28628672]; 5-azacytidine [PMID 20823114]; Arsenic Trioxide [PMID 19128835]; CGP 52608 [PMID 28238834]; Resveratrol [PMID 23557933]; benzo[a]pyrene [PMID 27901495, 30157460]; bucladesine [PMID 20823114]; dexamethasone [PMID 28628672]; fonofos [PMID 22847954]; indometacin [PMID 28628672]; medroxyprogesterone acetate [PMID 20823114]; parathion [PMID 22847954]; propanal [PMID 26079696]; rifampicin [PMID 24552687]; silicon dioxide [PMID 25895662]; sodium arsenite [PMID 29301061]; terbufos [PMID 22847954].
PKD2L1 is in a complex with RORA.